Organism: Homo sapiens
Source: DIANA-TarBase

Experimentally supported targets (66):
- ABHD10 (abhydrolase domain containing 10, depalmitoylase)
- ARHGAP42 (Rho GTPase activating protein 42)
- ARID2 (AT-rich interaction domain 2)
- ARPC5 (actin related protein 2/3 complex subunit 5)
- ASF1A (anti-silencing function 1A histone chaperone)
- ATP11B (ATPase phospholipid transporting 11B (putative))
- ATP13A3 (ATPase 13A3)
- BMAL2 (basic helix-loop-helix ARNT like 2)
- CBX5 (chromobox 5)
- CCND1 (cyclin D1)
- CELF1 (CUGBP Elav-like family member 1)
- CENPN (centromere protein N)
- CHD9 (chromodomain helicase DNA binding protein 9)
- CNOT2 (CCR4-NOT transcription complex subunit 2)
- CSNK1A1 (casein kinase 1 alpha 1)
- CUL3 (cullin 3)
- DESI2 (desumoylating isopeptidase 2)
- DNAJC10 (DnaJ heat shock protein family (Hsp40) member C10)
- DOP1A (DOP1 leucine zipper like protein A)
- EIF2AK1 (eukaryotic translation initiation factor 2 alpha kinase 1)
- FBN2 (fibrillin 2)
- FOXN2 (forkhead box N2)
- FOXO1 (forkhead box O1)
- GDF11 (growth differentiation factor 11)
- GNE (glucosamine (UDP-N-acetyl)-2-epimerase/N-acetylmannosamine kinase)
- GSK3B (glycogen synthase kinase 3 beta)
- HCRTR2 (hypocretin receptor 2)
- HIF1A (hypoxia inducible factor 1 subunit alpha)
- HNRNPDL (heterogeneous nuclear ribonucleoprotein D like)
- IPO9 (importin 9)
- ITPR2 (inositol 1,4,5-trisphosphate receptor type 2)
- KRIT1 (KRIT1 ankyrin repeat containing)
- LARP4 (La ribonucleoprotein 4)
- MACROD2 (mono-ADP ribosylhydrolase 2)
- MBNL1 (muscleblind like splicing regulator 1)
- MTRFR (mitochondrial translation release factor in rescue)
- NDUFS1 (NADH:ubiquinone oxidoreductase core subunit S1)
- NFE2L2 (NFE2 like bZIP transcription factor 2)
- NFIL3 (nuclear factor, interleukin 3 regulated)
- NIPA1 (NIPA magnesium transporter 1)
- NT5DC1 (5'-nucleotidase domain containing 1)
- NUP205 (nucleoporin 205)
- OAT (ornithine aminotransferase)
- PHLDA2 (pleckstrin homology like domain family A member 2)
- PICALM (phosphatidylinositol binding clathrin assembly protein)
- PIK3C3 (phosphatidylinositol 3-kinase catalytic subunit type 3)
- RGS1 (regulator of G protein signaling 1)
- RIMOC1 (RAB7A interacting MON1-CCZ1 complex subunit 1)
- RMND5A (required for meiotic nuclear division 5 homolog A)
- SOCS4 (suppressor of cytokine signaling 4)
- SOS2 (SOS Ras/Rho guanine nucleotide exchange factor 2)
- STRBP (spermatid perinuclear RNA binding protein)
- TACC1 (transforming acidic coiled-coil containing protein 1)
- TEAD1 (TEA domain transcription factor 1)
- TFAM (transcription factor A, mitochondrial)
- TGFBR1 (transforming growth factor beta receptor 1)
- TMOD1 (tropomodulin 1)
- TMOD3 (tropomodulin 3)
- TPD52 (tumor protein D52)
- UNKL (unk like zinc finger)
- USP25 (ubiquitin specific peptidase 25)
- WNK1 (WNK lysine deficient protein kinase 1)
- XBP1 (X-box binding protein 1)
- ZDHHC18 (zDHHC palmitoyltransferase 18)
- ZNF443 (zinc finger protein 443)
- ZNF627 (zinc finger protein 627)

microRNA: hsa-miR-625-3p
